MetaCyc pathway: yatein biosynthesis II

4 reactions in ModelSEED biochemistry, ordered through shared intermediates.

1. rxn45687 | matairesinol hydroxylase | NADPH + O2 + H+ + Matairesinol => H2O + NADP + (-)-thujaplicatin
2. rxn47161 | unnamed reaction | S-Adenosyl-L-methionine + (-)-thujaplicatin <=> S-Adenosyl-homocysteine + H+ + 5-O-methylthujaplicatin | EC 2.1.1.M19
3. rxn43865 | 5-O-methylthujaplicatin O-methyltransferase | S-Adenosyl-L-methionine + 5-O-methylthujaplicatin <=> S-Adenosyl-homocysteine + H+ + O4,O5--dimethylthujaplicatin
4. rxn43537 | yatein synthase | NADPH + O2 + H+ + O4,O5--dimethylthujaplicatin => 2 H2O + NADP + Dihydroanhydropodorhizol

Classes: Yatein Biosynthesis; Lignan Biosynthesis; Phenylpropanoid Derivative Biosynthesis; Secondary Metabolite Biosynthesis